Pathway figure: Irisin-Mediated Activation of Signaling Pathways in Treg Cells
Paper: Irisin-Treg crosstalk: unveiling a mechanism in neural cognitive regulation. Renshu Zhan, et al. Ann Med. 2025 Nov 30;57(1). PMC12671412, F3
Candidate Homo sapiens genes, from OCR of the figure and alias matching: IL10, FNDC5, TGFB1, TGFB2, TGFB3, MAPK1, MAPK3, MAPK11, MAPK12, MAPK13, MAPK14, MAPK8, MAPK9, MAPK10, NFKB1, JAK1, JAK2, JAK3, TYK2, STAT5A, STAT5B, FOXP3

Caption: Irisin-Mediated Activation of Signaling Pathways in Treg Cells. Irisin binds to surface receptors on Treg cells, including those for IL-10 and TGF-β, thereby initiating intracellular signaling via the JAK-STAT, PI3K-Akt, NF-κB and MAPK pathways. Among these pathways, the JAK-STAT pathway is particularly significant. Irisin-activated JAK kinase phosphorylates STAT5, which subsequently dimerizes and translocates to the nucleus. There, phosphorylated STAT5 interacts with acetylated histone H3K27 to cooperatively regulate the expression of the FoxP3 gene, which is essential for Treg cell development and function. Additionally, the PI3K-Akt pathway modulates a variety of cellular processes. Notably, Irisin also inhibits the activity of the NF-κB and MAPK pathways, thereby attenuating the intensity of inflammatory responses. The coordinated actions of these signaling pathways collectively support Treg cell proliferation and function, thereby enhancing the immunosuppressive capacity of Treg cells
